iEKO11_1354: penicillin breakdown
Organism: Escherichia coli KO11FL
3 reactions and 5 genes.

1. Penicillin transport via outer membrane porin (PENGt1)
   Penicillin G [extracellular space] <-> Penicillin G [periplasm]
   Genes: EKO11_3566 or EKO11_2901 or EKO11_2437 or EKO11_1540
   MetaNetX MNXR102484

2. Penicillin Amidase (PENAM), EC 3.5.1.11
   H2O + Penicillin G <-> 6 Aminopenicillanic acid + Phenylacetic acid  (periplasm)
   Genes: EKO11_3973
   KEGG R04103; MetaNetX MNXR102481

3. 6 aminopenicillanic acid transport via outer membrane porin (6APAt1)
   6 Aminopenicillanic acid [extracellular space] <-> 6 Aminopenicillanic acid [periplasm]
   Genes: EKO11_3566 or EKO11_2901 or EKO11_2437 or EKO11_1540
   MetaNetX MNXR95094

Genes: EKO11_3566, EKO11_2901, EKO11_2437, EKO11_1540, EKO11_3973